HQA-D-Cys-Gly-NRPS (cpd36343) in ModelSEED biochemistry

formula C29H39N6O12PR2S2, charge 0; SMILES *[NH2+][C@@H](COP(=O)([O-])OCC(C)(C)[C@@H](O)C(=O)NCCC(=O)NCCSC(=O)CNC(=O)[C@@H](CS)NC(=O)c1nc2ccccc2cc1O)C(*)=O

Synonyms: a 3-hydroxyquinaldyl-D-cysteinyl-glycyl-[non-ribosomal peptide synthase]

MetaCyc HQA-D-Cys-Gly-NRPS

Formed in:
- 2 ATP + Glycine + L-Cysteine + 3-hydroxyquinaldyl-ACP <=> 2 PPi + 2 AMP + H+ + HQA-D-Cys-Gly-NRPS (rxn45607)
Consumed in:
- 4 ATP + 4 S-Adenosyl-L-methionine + 4 L-Cysteine + 2 HQA-D-Cys-Gly-NRPS <=> 4 PPi + 4 AMP + 8 H+ + 2 ACP + S-demethyl-thiocoraline dithiol (rxn46406)
- 2 ATP + 4 S-Adenosyl-L-methionine + 2 L-Cysteine + 2 HQA-D-Cys-Gly-NRPS + 2 (S-methyl-L-cysteinyl)adenylate <=> 2 PPi + 4 AMP + 10 H+ + 2 ACP + thiocoraline dithiol (rxn58209)